# Av/b2 integrin
Type: complex
Organism: Homo sapiens
Identifier: SIGNOR-C176
Members: ITGB2, ITGAV

Targets:
1. Av/b2 integrin (complex) up-regulates Cell_adhesion (phenotype) (indirect). PMID 25388208
2. Av/b2 integrin (complex) up-regulates the activity of PTK2 (indirect). PMID 15688067